# Prueba (PW124237)

Organism: Homo sapiens
Category: Metabolic

## Summary
Prueba de la prueba de la prueba

## Compounds and other labels in the diagram
tRNA(Ala)